A KEGG ortholog group

Functional classification:
KEGG Orthology (KO) > Brite Hierarchies > Protein families: genetic information processing > Ribosome biogenesis
Ribosome biogenesis > Eukaryotic type > Other ribosome biogenesis factors

Name of this ortholog: 16S rRNA (guanosine(1370)-2'-O)-methyltransferase
KEGG ortholog K20095
Symbol: RNMTL1
EC: 2.1.1.-

Genes in model organisms:
Homo sapiens (human): MRM3
Mus musculus (house mouse): Mrm3
Drosophila melanogaster (fruit fly): CG14100
Rattus norvegicus (rat): Mrm3
Danio rerio (zebrafish): mrm3a, mrm3b

References:
Lee KW et al. Mitochondrial ribosomal RNA (rRNA) methyltransferase family members are positioned to modify nascent rRNA in foci near the mitochondrial DNA nucleoid. J Biol Chem 288:31386-99 (2013) doi:10.1074/jbc.M113.515692
